Organism: Yersinia pseudotuberculosis serotype O:3 (strain YPIII)

Member: Anhydro-N-acetylmuramic acid kinase, gene anmK (YPK_1878), UniProt B1JJ75, EC 2.7.1.170
  1,6-anhydro-N-acetyl-beta-muramate + ATP + H2O = N-acetyl-D-muramate 6-phosphate + ADP + H(+) [RHEA:24952]
  Evidence for the pathway: by sequence model
Member: N-acetylmuramic acid 6-phosphate etherase, gene murQ (YPK_1249), UniProt B1JRW1, EC 4.2.1.126
  N-acetyl-D-muramate 6-phosphate + H2O = N-acetyl-D-glucosamine 6-phosphate + (R)-lactate [RHEA:26410]
  Function: Specifically catalyzes the cleavage of the D-lactyl ether substituent of MurNAc 6-phosphate, producing GlcNAc 6-phosphate and D-lactate. Together with AnmK, is also required for the utilization of anhydro-N-acetylmuramic acid (anhMurNAc) either imported from the medium or derived from its own cell wall murein, and thus plays a role in cell wall recycling.
  Evidence for the pathway: by sequence model
Member: N-acetyl-D-glucosamine kinase, gene nagK (YPK_1710), UniProt B1JI57, EC 2.7.1.59
  N-acetyl-D-glucosamine + ATP = N-acetyl-D-glucosamine 6-phosphate + ADP + H(+) [RHEA:17417]
  Function: Catalyzes the phosphorylation of N-acetyl-D-glucosamine (GlcNAc) derived from cell-wall degradation, yielding GlcNAc-6-P.
  Evidence for the pathway: by sequence model
Member: Beta-hexosaminidase, gene nagZ (YPK_1700), UniProt B1JI47, EC 3.2.1.52
  Hydrolysis of terminal non-reducing N-acetyl-D-hexosamine residues in N-acetyl-beta-D-hexosaminides.
  Location: Cytoplasm
  Function: Plays a role in peptidoglycan recycling by cleaving the terminal beta-1,4-linked N-acetylglucosamine (GlcNAc) from peptide-linked peptidoglycan fragments, giving rise to free GlcNAc, anhydro-N-acetylmuramic acid and anhydro-N-acetylmuramic acid-linked peptides.
  Evidence for the pathway: by sequence model

Pathway: peptidoglycan recycling (cell wall biogenesis) in Yersinia pseudotuberculosis serotype O:3 (strain YPIII).
